pre-7 (WB:WBGene00007003)
GO-CAM causal activity model. Organism: Caenorhabditis elegans.

Annotated activities:
- WBGene00007003 acts causally upstream of or within determination of adult lifespan [mutant phenotype: PMID 12700416]
- WBGene00007003 acts causally upstream of or within multicellular organismal response to stress [mutant phenotype: PMID 12700416]